Zur regulon
Silicibacter TM1040, RegPrecise 3

Biological process: Zinc homeostasis
Effector: Zinc ion, (Zn2+)
Regulator family: FUR
Regulator locus tag: TM1040_3615
Regulog: Zur - Rhodobacterales
Regulator type: Transcription factor
Regulation mode: repressor
Size: 6 genes in 4 operons
Method: comparative genomics reconstruction; positions are relative to the first gene's start codon

Regulated operons:
- zinT. Site: AACGTGTTATAACATAACGAATC at -36 (score 5.6). Genes: zinT (TM1040_0201): Candidate zinc-binding lipoprotein ZinT.
- znuA. Site: ATAACGTTATGATATAACACCAG at -36 (score 5.3). Genes: znuA (TM1040_3616): Zinc ABC transporter, periplasmic-binding protein ZnuA.
- yciC. Site: TGATTGTTATCTTATAACATTTC at -38 (score 5.4). Genes: yciC (TM1040_0080): Putative zinc chaperone, COG0523 family.
- zur-znuC-znuB. Site: CTGGTGTTATATCATAACGTTAT at -86 (score 5.5). Genes: zur (TM1040_3615): Zinc uptake regulation protein Zur; znuC (TM1040_3614): Zinc ABC transporter, ATP-binding protein ZnuC; znuB (TM1040_3613): Zinc ABC transporter, inner membrane permease protein ZnuB.
